# L19_leader regulon

Organism: Clostridium bartlettii DSM 16795
Source: RegPrecise 3
Regulator type: RNA regulatory element
Size: 1 genes in 1 operons
Method: comparative genomics reconstruction; positions are relative to the first gene's start codon

Regulated operons:
Operon rplS
  Element: ACGGGCATTCCTCTG... at -63 (score 24.8)
  rplS (CLOBAR_02203): LSU ribosomal protein L19p

Biological process: Ribosome biogenesis
Regulator family: RF00556
Regulog: L19_leader - Clostridiaceae
